# RICH1/AMOT polarity complex, Flag-Amot precipitated

Organism: Homo sapiens

## Subunits
Angiomotin (AMOT, UniProt Q4VCS5). Plays a central role in tight junction maintenance via the complex formed with ARHGAP17, which acts by regulating the uptake of polarity proteins at tight junctions. Appears to regulate endothelial cell migration and tube formation. May also play a role in the assembly of endothelial cell-cell junctions.
Angiomotin-like protein 1 (AMOTL1, UniProt Q8IY63). Inhibits the Wnt/beta-catenin signaling pathway, probably by recruiting CTNNB1 to recycling endosomes and hence preventing its translocation to the nucleus.
Angiomotin-like protein 2 (AMOTL2, UniProt Q9Y2J4). Regulates the translocation of phosphorylated SRC to peripheral cell-matrix adhesion sites. Required for proper architecture of actin filaments. Inhibits the Wnt/beta-catenin signaling pathway, probably by recruiting CTNNB1 to recycling endosomes and hence preventing its translocation to the nucleus. Participates in angiogenesis. May play a role in the polarity, proliferation and migration of endothelial cells. Selectively promotes FGF-induced MAPK activation through SRC.
Rho GTPase-activating protein 17 (ARHGAP17, UniProt Q68EM7). Rho GTPase-activating protein involved in the maintenance of tight junction by regulating the activity of CDC42, thereby playing a central role in apical polarity of epithelial cells. Specifically acts as a GTPase activator for the CDC42 GTPase by converting it to an inactive GDP-bound state. The complex formed with AMOT acts by regulating the uptake of polarity proteins at tight junctions, possibly by deciding whether tight junction transmembrane proteins are recycled back to the plasma membrane or sent elsewhere. Participates in the Ca(2+)-dependent regulation of exocytosis, possibly by catalyzing GTPase activity of Rho family proteins and by inducing the reorganization of the cortical actin filaments. Acts as a GTPase activator in vitro for RAC1.
InaD-like protein (INADL, UniProt Q8NI35). Scaffolding protein that may bring different proteins into adjacent positions at the cell membrane. May regulate protein targeting, cell polarity and integrity of tight junctions. May regulate the surface expression and/or function of ASIC3 in sensory neurons.
Multiple PDZ domain protein (MPDZ, UniProt O75970). Interacts with HTR2C and provokes its clustering at the cell surface (By similarity). Member of the NMDAR signaling complex that may play a role in control of AMPAR potentiation and synaptic plasticity in excitatory synapses.
MAGUK p55 subfamily member 5 (MPP5, UniProt Q8N3R9). May play a role in tight junctions biogenesis and in the establishment of cell polarity in epithelial cells. May modulate SC6A1/GAT1-mediated GABA uptake by stabilizing the transporter. Required for localization of EZR to the apical membrane of parietal cells and may play a role in the dynamic remodeling of the apical cytoskeleton (By similarity).
MAGUK p55 subfamily member 7 (MPP7, UniProt Q5T2T1). Acts as an important adapter that promotes epithelial cell polarity and tight junction formation via its interaction with DLG1. Involved in the assembly of protein complexes at sites of cell-cell contact.